Pathway: UDP-N-acetyl-alpha-D-glucosamine biosynthesis
Organism: Tropheryma whipplei (strain Twist) (Whipple's bacillus)

Class: Nucleotide-sugar biosynthesis

Sub-pathway: N-acetyl-alpha-D-glucosamine 1-phosphate from alpha-D-glucosamine 6-phosphate (route II)
Step 2 of 2: Bifunctional protein GlmU, gene glmU (TWT_188), UniProt Q83GR0, EC 2.7.7.23, 2.3.1.157
  alpha-D-glucosamine 1-phosphate + acetyl-CoA = N-acetyl-alpha-D-glucosamine 1-phosphate + CoA + H(+) [RHEA:13725]
  N-acetyl-alpha-D-glucosamine 1-phosphate + UTP + H(+) = UDP-N-acetyl-alpha-D-glucosamine + diphosphate [RHEA:13509]
  Cofactors: Mg(2+)
  Location: Cytoplasm
  Evidence for the pathway: by sequence model

Sub-pathway: UDP-N-acetyl-alpha-D-glucosamine from N-acetyl-alpha-D-glucosamine 1-phosphate
Step 1 of 1: Bifunctional protein GlmU, gene glmU (TWT_188), UniProt Q83GR0, EC 2.7.7.23, 2.3.1.157
  alpha-D-glucosamine 1-phosphate + acetyl-CoA = N-acetyl-alpha-D-glucosamine 1-phosphate + CoA + H(+) [RHEA:13725]
  N-acetyl-alpha-D-glucosamine 1-phosphate + UTP + H(+) = UDP-N-acetyl-alpha-D-glucosamine + diphosphate [RHEA:13509]
  Cofactors: Mg(2+)
  Location: Cytoplasm
  Evidence for the pathway: by sequence model
